PPIL3: pathway-derived functional interactions
Reactome functional interaction network. Organism: Homo sapiens.

PPIL3 acts on [catalysis, same complex, shared input] C9ORF78, CACTIN, CASC3, CWC25, DDX41, DHX35, DHX38, DHX8, FAM32A, FAM50A, GPATCH1, LENG1, MAGOH, MAGOHB, NKAP, NSRP1, PPIG, PPIL4, PPWD1, PRKRIP1, PRPF18, RBM8A, SDE2, SLU7, STEEP1, SYF2, UPF3B, WDR70, YJU2.
PPIL3 acts on [catalysis, shared input] CWF19L2, GCFC2, TFIP11.
PPIL3 acts on and is acted on by [catalysis, same complex, shared input] DHX15.
PPIL3 is acted on by [catalysis, same complex, shared input] ACIN1, ALYREF, BUD13, CDC40, CHERP, DDX39B, DDX42, DDX46, DDX5, EFTUD2, FUS, GTF2F1, GTF2F2, HNRNPA1, HNRNPA2B1, HNRNPA3, HNRNPC, HNRNPD, HNRNPF, HNRNPH1, HNRNPH2, HNRNPK, HNRNPL, HNRNPM, HNRNPR, HNRNPU, MFAP1, MTREX, NCBP1, NCBP2, PCBP1, PCBP2, PHF5A, PNN, POLR2A, POLR2B, POLR2C, POLR2D, POLR2E, POLR2F, POLR2G, POLR2H, POLR2I, POLR2J, POLR2K, POLR2L, PQBP1, PRPF8, PTBP1, PUF60, RBM10, RBM17, RBMX, RBMX2, RNPS1, SAP18, SF3A1, SF3A2, SF3A3, SF3B1, SF3B2, SF3B3, SF3B4, SF3B5, SF3B6, SMNDC1, SNIP1, SNRNP200, SNRNP40, SNRPA1, SNRPB, SNRPB2, SNRPD1, SNRPD2, SNRPD3, SNRPE, SNRPF, SNRPG, SNRPN, SRRM1, SRRM2, SRRT, SRSF1, SRSF10, SRSF11, SRSF12, SRSF2, SRSF3, SRSF4, SRSF5, SRSF6, SRSF7, SRSF8, SRSF9, TRA2B, U2SURP, WBP11, YBX1.
PPIL3 is acted on by [catalysis, shared input] DDX23, DHX9, IK, PRPF38A, PRPF6, SMU1, TCERG1, TXNL4A, U2AF1, U2AF1L4, U2AF2, UBL5, WBP4, ZMAT2.
PPIL3 is functionally linked, without direction, to [same complex, shared input] AQR, BCAS2, BUD31, CCDC12, CDC5L, CRNKL1, CTNNBL1, CWC15, CWC22, CWC27, DHX16, EIF4A3, GPKOW, HSPA8, ISY1, PLRG1, PPIE, PPIL1, PPIL2, PRCC, PRPF19, RBM22, RNF113A, SNW1, XAB2, ZNF830.